Reaction: 50 CMP (MNXM1103302) + Phosphatidylglycerophosphate (Ecoli) (MNXM740944) = CDPdiacylglycerol (E coli) (MNXM45899) + 50 sn-glycerol 3-phosphate (MNXM66)
Not balanced or not checked.
Compounds:
- CMP (MNXM1103302; chebi:60377), C9H12N3O8P, charge -2, SMILES NC1=NC(=O)N([C@@H]2O[C@H](COP(=O)([O-])[O-])[C@@H](O)[C@H]2O)C=C1
- Phosphatidylglycerophosphate (Ecoli) (MNXM740944; biggM:pgp_EC)
- CDPdiacylglycerol (E coli) (MNXM45899; biggM:cdpdag_EC)
- sn-glycerol 3-phosphate (MNXM66; chebi:57597), C3H7O6P, charge -2, SMILES O=P([O-])([O-])OC[C@H](O)CO

The same reaction in each source database:
- BiGG: CMP C9H12N3O8P + H+ + 0.02 Phosphatidylglycerophosphate (Ecoli) = Glycerol 3-phosphate + 0.02 CDPdiacylglycerol (E coli)

Names: Phosphatidylglycerol synthase (Ecoli)

Source identifiers: BiGG PGSA_EC
MetaNetX MNXR143278
